PPH3, phosphoprotein phosphatase PP4 catalytic subunit PPH3 (Saccharomyces cerevisiae S288c)
============================================================

Lipid-related gene in the LIPID MAPS Proteome Database (LMP007387). Gene ID 851647. UniProt P32345.

Synonyms: -
EC Number: 3.1.3.16
Catalytic Activity: [a protein]-serine/threonine phosphate + H(2)O = [a protein]-serine/threonine + phosphate.
Cofactor: Name=Mn(2+); Xref=ChEBI:CHEBI:29035; Evidence={ECO:0000250}; Note=Binds 2 manganese ions per subunit. {ECO:0000250};
Cofactor: Name=Mn(2+); Xref=ChEBI:CHEBI:29035; Evidence= ; Note=Binds 2 manganese ions per subunit. ;
Function: Forms the histone H2A phosphatase complex in association with the regulatory subunits PSY2 and PSY4, which dephosphorylates H2AS128ph (gamma-H2A) that has been displaced from sites of DNA lesions in the double-stranded DNA break repair process. Dephosphorylation is necessary for efficient recovery from the DNA damage checkpoint. PPH3 is directly involved in the dephosphorylation and activation of the transcription factor GLN3 in response to nutrient availability
Function: Forms the histone H2A phosphatase complex in association with the regulatory subunits PSY2 and PSY4, which dephosphorylates H2AS128ph (gamma-H2A) that has been displaced from sites of DNA lesions in the double-stranded DNA break repair process. Dephosphorylation is necessary for efficient recovery from the DNA damage checkpoint. PPH3 is directly involved in the dephosphorylation and activation of the transcription factor GLN3 in response to nutrient availability. {ECO:0000269 PubMed:10940301, ECO:0000269 PubMed:16299494}.
Ptm: Reversibly methyl esterified on Leu-308 by leucine carboxyl methyltransferase 1 (PPM1) and protein phosphatase methylesterase 1 (PPE1). Carboxyl methylation influences the affinity of the catalytic subunit for the different regulatory subunits, thereby modulating the PP2A holoenzyme's substrate specificity, enzyme activity and cellular localization (By similarity)
Ptm: Reversibly methyl esterified on Leu-308 by leucine carboxyl methyltransferase 1 (PPM1) and protein phosphatase methylesterase 1 (PPE1). Carboxyl methylation influences the affinity of the catalytic subunit for the different regulatory subunits, thereby modulating the PP2A holoenzyme's substrate specificity, enzyme activity and cellular localization (By similarity). {ECO:0000250}.
Similarity: Belongs to the PPP phosphatase family. PP-4 (PP-X) subfamily
Similarity: Belongs to the PPP phosphatase family. PP-4 (PP-X) subfamily. {ECO:0000305}.
Subcellular Location: Cytoplasm {ECO:0000269 PubMed:14562095}. Nucleus {ECO:0000269 PubMed:14562095}.
Subcellular Location: Cytoplasm . Nucleus .
Subunit: Catalytic subunit of the histone H2A phosphatase complex (HTP-C) containing PPH3, PSY2 and PSY4. Inactivated in a complex with phosphatase methylesterase PPE1 (PP2Ai). Interacts with phosphatase 2A activator RRD1, which can reactivate PP2Ai by dissociating the catalytic subunit from the complex. Interacts with SPT5 and TAP42. {ECO:0000269 PubMed:14551259, ECO:0000269 PubMed:15447631, ECO:0000269 PubMed:16085932, ECO:0000269 PubMed:16299494}.
GO function: metal ion binding (IEA); protein serine/threonine phosphatase activity (IDA)
GO process: double-strand break repair via homologous recombination (IGI); negative regulation of DNA damage checkpoint (IMP); negative regulation of glucose mediated signaling pathway (IMP); positive regulation of double-strand break repair via nonhomologous end joining (IMP); positive regulation of nitrogen compound metabolic process (IMP); protein dephosphorylation (IDA); signal transduction involved in meiotic recombination checkpoint (IMP)
GO component: cytoplasm (IEA); nucleus (IEA); protein phosphatase 4 complex (IDA)
Domains: Calcineurin-like phosphoesterase domain, apaH type; Metallo-dependent phosphatase-like; Serine/threonine-specific protein phosphatase/bis(5-nucleosyl)-tetraphosphatase